Phosphatidylethanolamine Biosynthesis PE(11D3/13D5) (SMP0030324, PW031206)

Organism: Homo sapiens
Category: Metabolite Pathway / Metabolic

Description
Phosphatidylethanolamines (PE) are a class of phospholipids that incorporate a phosphoric acid headgroup into a diacylglycerol backbone. They are the second most abundant phospholipid in eukaryotic cell membranes, and contrary to phosphatidylcholine, it is concentrated with phosphatidylserine in the cell membrane's inner leaflet. In Homo sapiens, there exist two phosphatidylethanolamine biosynthesis pathways. In the visualization, all enzymes that are dark green in colour are membrane-localized. The first pathway synthesizes phosphatidylethanolamine from ethanolamine via the Kennedy pathway. First, the cytosol-localized enzyme choline/ethanolamine kinase catalyzes the conversion of choline into phosphocholine. Second, choline-phosphate cytidylyltransferase, localized to the endoplasmic reticulum membrane, catalyzes the conversion of phosphocholine to CDP-choline. Last, choline/ethanolaminephosphotransferase catalyzes phosphatidylcholine biosynthesis from CDP-choline. It requires either magnesium or manganese ions as cofactors. Phosphatidylethanolamine is also synthesized from phosphatidylserine at the mitochondrial inner membrane by phosphatidylserine decarboxylase. Phosphatidylserine, itself, is synthesized using a base-exchange reaction with phosphatidylcholine. This reaction is catalyzed by phosphatidylserine synthase which is located in the endoplasmic reticulum membrane.

Steps
1. Ethanolamine + Adenosine triphosphate => Adenosine diphosphate + Hydrogen Ion + O-Phosphoethanolamine; catalysed by Choline kinase alpha (CHKA); EC 2.7.1.82
2. Cytidine triphosphate + O-Phosphoethanolamine => CDP-Ethanolamine + Pyrophosphate; catalysed by Ethanolamine-phosphate cytidylyltransferase (PCYT2); EC 2.7.7.14
3. CDP-Ethanolamine + DG(11D3/13D5/0:0) => Cytidine monophosphate + PE(11D3/13D5); catalysed by Choline/ethanolaminephosphotransferase 1 (CEPT1)
4. PC(11D3/13D5) + L-Serine => PS(11D3/13D5) + Choline; catalysed by Phosphatidylserine synthase 1 (PTDSS1); EC 2.7.8.-
5. PS(11D3/13D5) => PE(11D3/13D5) + Carbon dioxide; catalysed by Phosphatidylserine decarboxylase proenzyme (PISD)

Linked pathways
Phosphatidylcholine Biosynthesis via PC(11D3/13D5)

Proteins
Phosphatidylserine synthase 1 (PTDSS1, P48651); Phosphatidylserine decarboxylase proenzyme (PISD, Q9UG56); Ethanolamine-phosphate cytidylyltransferase (PCYT2, Q99447); Choline/ethanolaminephosphotransferase 1 (CEPT1, Q9Y6K0); Choline kinase alpha (CHKA, P35790)

Metabolites
Adenosine diphosphate; Adenosine triphosphate; CDP-Ethanolamine; Carbon dioxide; Choline; Cytidine monophosphate; Cytidine triphosphate; DG(11D3/13D5/0:0); Ethanolamine; Hydrogen Ion; L-Serine; O-Phosphoethanolamine; PC(11D3/13D5); PE(11D3/13D5); PS(11D3/13D5); Pyrophosphate

References
PMID 22791820, PMID 10893425, PMID 19915674, PMID 1618328, PMID 16554811, PMID 15489334, PMID 9083101, PMID 14702039